Reaction: geranylgeranyl-diphosphate diphosphate-lyase [cyclizing, delta-araneosene-forming]
KEGG reaction R13230

[Equation]
Geranylgeranyl diphosphate <=> delta-Araneosene + Diphosphate

[Compounds]
Diphosphate (C00013, H4P2O7)
Geranylgeranyl diphosphate (C00353, C20H36O7P2)
delta-Araneosene (C22839, C20H32)

[Enzymes]
delta-araneosene synthase (EC 4.2.3.215)
